Organism: Xenopus laevis (African clawed frog)

Member: LYR motif-containing protein 4, gene lyrm4, UniProt Q6DCS1
  Location: Mitochondrion. Nucleus
  Function: Required for nuclear and mitochondrial iron-sulfur protein biosynthesis.

Pathway: iron-sulfur cluster biosynthesis (cofactor biosynthesis) in Xenopus laevis (African clawed frog).
